Ortholog: phosphatase
KEGG ortholog K20581
Symbol: livP, parP
EC: 3.1.3.-

Reactions catalysed:
  5''-Phosphoribosylparomamine + H2O <=> 5-Ribosylparomamine + Orthophosphate (R11281)

Pathways:
  Neomycin, kanamycin and gentamicin biosynthesis (map00524)
  Biosynthesis of secondary metabolites (map01110)

Cross-references:
  COG: COG0406

References:
  Clausnitzer D et al. The oxidoreductases LivQ and NeoQ are responsible for the different 6'-modifications in the aminoglycosides lividomycin and neomycin. J Appl Microbiol 111:642-51 (2011) doi:10.1111/j.1365-2672.2011.05082.x
